MNXR201852: reaction in the MetaNetX namespace

Reaction: FAD (MNXM1364149) [side 1] + CoA (MNXM727276) [side 2] = FAD (MNXM1364149) [side 2] + CoA (MNXM727276) [side 1]
Mass and charge balanced. Transport between compartments.

The same reaction in each source database:
- Rhea 73143: FAD(in) + CoA(out) = FAD(out) + CoA(in)
